Glycerophospholipid metabolism

ModelSEED model template for archaea, version 6. Each reaction is followed by the functional roles that bring it into a model.

H2O + Glycerophosphocholine => H+ + Glycerol-3-phosphate + Choline (rxn00758; conditional)
  requires: Glycerophosphoryl diester phosphodiesterase (EC 3.1.4.46) OR Glycerophosphoryl diester phosphodiesterase, periplasmic (EC 3.1.4.46)
NAD + Glycerol-3-phosphate <=> NADH + H+ + Glycerone-phosphate (rxn00611; conditional)
  requires: Glycerol-3-phosphate dehydrogenase [NAD(P)+] (EC 1.1.1.94) OR glycerol-3-phosphate dehydrogenase (NAD+) (EC 1.1.1.8)
FAD + H+ + Glycerol-3-phosphate <=> Glycerone-phosphate + FADH2 (rxn00616; conditional)
  requires: Anaerobic glycerol-3-phosphate dehydrogenase subunit B (EC 1.1.5.3) OR Aerobic glycerol-3-phosphate dehydrogenase (EC 1.1.5.3) OR Anaerobic glycerol-3-phosphate dehydrogenase subunit A (EC 1.1.5.3)
NADP + Glycerol-3-phosphate <=> NADPH + H+ + Glycerone-phosphate (rxn00612; conditional)
  requires: Glycerol-3-phosphate dehydrogenase [NAD(P)+] (EC 1.1.1.94)
Glycerone-phosphate + Acyl-CoA => CoA + Acylglycerone phosphate (rxn05919; conditional)
H2O + Glycerophosphoethanolamine => H+ + Glycerol-3-phosphate + Aminoethanol (rxn01073; conditional)
  requires: Glycerophosphoryl diester phosphodiesterase (EC 3.1.4.46) OR Glycerophosphoryl diester phosphodiesterase, periplasmic (EC 3.1.4.46)
Aminoethanol => NH3 + Acetaldehyde (rxn00539; conditional)
  requires: (Ethanolamine ammonia-lyase heavy chain (EC 4.3.1.7) AND Ethanolamine ammonia-lyase light chain (EC 4.3.1.7)) OR Ethanolamine utilization protein EutA
Acetaldehyde + Aminoethanol <=> Diethanolamine (rxn03682; conditional)
Trolamine <=> Acetaldehyde + Diethanolamine (rxn03683; conditional)
S-Adenosyl-L-methionine + Phosphatidyl-N-methylethanolamine <=> S-Adenosyl-homocysteine + Phosphatidyl-N-dimethylethanolamine (rxn06376; conditional)
2 Phosphatidylglycerol <=> Glycerol + Cardiolipin (rxn07267; conditional)
NAD + DL-Glyceryl 1-phosphate <=> NADH + 2 H+ + Glycerone-phosphate (rxn15545; conditional)
NADP + DL-Glyceryl 1-phosphate <=> NADPH + 2 H+ + Glycerone-phosphate (rxn15546; conditional)
  requires: Glycerol-1-phosphate dehydrogenase [NAD(P)] (EC 1.1.1.261)
H2O + Phosphoethanolamine => Phosphate + NH3 + Acetaldehyde (rxn00538; conditional)
O2 + Glycerol-3-phosphate => H2O2 + Glycerone-phosphate (rxn00614; conditional)
  requires: Alpha-glycerophosphate oxidase (EC 1.1.3.21)
H2O + CDPglycerol <=> CMP + 2 H+ + Glycerol-3-phosphate (rxn00620; conditional)
CTP + Glycerol-3-phosphate => PPi + CDPglycerol (rxn00621; conditional)
  requires: Glycerol-3-phosphate cytidylyltransferase (EC 2.7.7.39)
ATP + Choline => ADP + H+ + Phosphocholine (rxn00751; conditional)
CTP + Phosphocholine => PPi + CDPcholine (rxn01380; conditional)
Acetyl-CoA + Choline => CoA + Acetylcholine (rxn00753; conditional)
H2O + Acetylcholine <=> Acetate + H+ + Choline (rxn00754; conditional)
H2O + Phosphocholine => Phosphate + Choline (rxn04684; conditional)
ATP + Aminoethanol => ADP + H+ + Phosphoethanolamine (rxn01071; conditional)
S-Adenosyl-L-methionine + Phosphoethanolamine <=> S-Adenosyl-homocysteine + H+ + N-Methylethanolamine phosphate (rxn01478; conditional)
S-Adenosyl-L-methionine + N-Methylethanolamine phosphate <=> S-Adenosyl-homocysteine + H+ + Phosphodimethylethanolamine (rxn04681; conditional)
CTP + Phosphoethanolamine => PPi + CDPethanolamine (rxn01479; conditional)
L-Serine + CDPethanolamine <=> CMP + H+ + Serine phosphoethanolamine (rxn01865; conditional)
H2O + Serine phosphoethanolamine <=> L-Serine + H+ + Phosphoethanolamine (rxn02026; conditional)
H2O + Phosphoethanolamine => Phosphate + Aminoethanol (rxn04683; conditional)
Geranylgeranyl diphosphate + sn-3-O-(Geranylgeranyl)glycerol 1-phosphate => PPi + H+ + 2,3-Bis-O-(geranylgeranyl)glycerol 1-phosphate (rxn03114; conditional)
CTP + 2,3-Bis-O-(geranylgeranyl)glycerol 1-phosphate <=> PPi + CDP-2,3-bis-O-(geranylgeranyl)-sn-glycerol + H+ (rxn14345; conditional)
  requires: CDP-2,3-bis-(O-geranylgeranyl)-sn-glycerol synthase (EC 2.7.7.67)
L-Serine + CDP-2,3-bis-O-(geranylgeranyl)-sn-glycerol => CMP + H+ + archaetidylserine (rxn25971; conditional)
S-Adenosyl-L-methionine + Phosphodimethylethanolamine <=> S-Adenosyl-homocysteine + H+ + Phosphocholine (rxn04682; conditional)
H+ + Glycerol-3-phosphate + Acyl-CoA => CoA + 1-Acyl-sn-glycerol 3-phosphate (rxn05901; conditional)
NADP + 1-Acyl-sn-glycerol 3-phosphate <=> NADPH + 2 H+ + Acylglycerone phosphate (rxn06233; conditional)
Glycerol-3-phosphate + Acyl-CoA => CoA + 2-Acyl-sn-glycerol 3-phosphate (rxn07173; conditional)
Glycerol-3-phosphate + Geranylgeranyl diphosphate => PPi + sn-3-O-(Geranylgeranyl)glycerol 1-phosphate (rxn11998; conditional)
8 NADH + 7 H+ + 2,3-Bis-O-(geranylgeranyl)glycerol 1-phosphate => 8 NAD + 2,3-Bis-(O-phytanyl)-sn-glycerol 1-phosphate (rxn40157; conditional)
  requires: Digeranylgeranylglycerophospholipid reductase
8 NADPH + 7 H+ + 2,3-Bis-O-(geranylgeranyl)glycerol 1-phosphate => 8 NADP + 2,3-Bis-(O-phytanyl)-sn-glycerol 1-phosphate (rxn40158; conditional)
  requires: Digeranylgeranylglycerophospholipid reductase